Deletion of transketolase triggers a stringent metabolic response in promastigotes and loss of virulence in amastigotes of Leishmania mexicana
Deletion of transketolase triggers a stringent metabolic response in promastigotes and loss of virulence in amastigotes of Leishmania mexicana. Julie Kovářová, et al. PLoS Pathog. 2018 Mar;14(3):e1006953. PMC5882173, F1

Glucose is phosphorylated into glucose 6-phosphate (G6P) by hexokinase (HK) and utilized further in glycolysis, shaded in blue, or channelled into the pentose phosphate pathway (PPP). In the oxidative branch of the PPP, shaded in green, G6P is converted via three subsequent steps comprising glucose-6-phosphate dehydrogenase (G6PDH), 6-phosphogluconolactonase (6-PGL), and 6-phosphogluocnate dehydrogenase (6-PGDH), resulting in the production of ribulose 5-phosphate, reduced NADPH and CO2. In the non-oxidative branch, shaded in lilac, ribulose 5-phosphate is converted by ribulose-5-phosphate epimerase (RuPE) to xylulose 5-phosphate or by ribose-5-phosphate isomerase (RPI) to ribose 5-phosphate. These and other sugar phosphates can be utilized by transketolase (TKT) and transaldolase (TAL) in reactions shuffling two or three carbons, respectively. Adapted from [].
